Sez6 isoform localizations
Organism: Mus musculus
Type: Gene Ontology causal activity model
Gene products: Sez6

Other statements:
- Sez6 (located in extracellular region) [match to sequence model: PMID 7488116]
- Sez6 (located in plasma membrane) [transmembrane domain prediction: PMID 7488116]